MNXR169186: reaction in the MetaNetX namespace

Reaction: prostaglandin F2alpha + H(+) + glycerol = prostaglandin F2alpha 1-glyceryl ester + H2O
Mass and charge balanced.

The same reaction in each source database:
- Rhea 48300: prostaglandin F2alpha 1-glyceryl ester + H2O = prostaglandin F2alpha + glycerol + H(+)
